Organism: Pseudomonas aeruginosa PAO1
Location: Cytoplasmic Membrane
General function: signal transduction, phosphorylation
Specific function: signal transducer activity, transferase activity, transferring phosphorus-containing groups, phosphorelay sensor kinase activity

Protein: two-component sensor, ParS (parS, PA1798)